Organism: Homo sapiens
Source: CellPhoneDB, receptor class

Members (5):
1. KIR2DL1, KIR2DL3, KIR3DL1, KIR3DL2, KIR3DS1

Category: kir